RHEA:71839: dehydroepiandrosterone 3-sulfate(out) = dehydroepiandrosterone 3-sulfate(in)

Left side:
- dehydroepiandrosterone 3-sulfate [dehydroepiandrosterone sulfate(1−)] (outside): CHEBI:57905; formula C19H27O5S, charge -1; SMILES C[C@]12CC[C@H](OS(=O)(=O)[O-])CC1=CC[C@@H]1[C@@H]2CC[C@]2(C)C(=O)CC[C@@H]12
Right side:
- dehydroepiandrosterone 3-sulfate [dehydroepiandrosterone sulfate(1−)] (inside): CHEBI:57905; formula C19H27O5S, charge -1; SMILES C[C@]12CC[C@H](OS(=O)(=O)[O-])CC1=CC[C@@H]1[C@@H]2CC[C@]2(C)C(=O)CC[C@@H]12
Reaction SMILES (left to right): [H][C@@]12CC=C3C[C@@H](OS(=O)(=O)[O-])CC[C@]3(C)[C@@]1([H])CC[C@]1(C)C(=O)CC[C@@]21[H]>>[H][C@@]12CC=C3C[C@@H](OS(=O)(=O)[O-])CC[C@]3(C)[C@@]1([H])CC[C@]1(C)C(=O)CC[C@@]21[H]
Status: approved, transport across a membrane, chemically balanced.

Enzymes curated in Swiss-Prot (23 proteins, 7 organisms):
- Homo sapiens (Human): SLCO1B3-SLCO1B7, SLCO1B3-SLCO1B7 readthrough transcript protein (F5H094; experimental; PMID:29248594, PMID:31127008, PMID:31509437, PMID:32818652); SLCO2B1, Solute carrier organic anion transporter family member 2B1 (O94956; curator inference; PMID:11159893, PMID:14610227, PMID:16908597, PMID:18501590, PMID:23531488, PMID:26277985, PMID:34628357); SLCO1A2, Solute carrier organic anion transporter family member 1A2 (P46721; experimental; PMID:9539145); SLC51A, Organic solute transporter subunit alpha (Q86UW1; experimental; PMID:16317684); SLC51B, Organic solute transporter subunit beta (Q86UW2; experimental; PMID:16317684); SLCO1B3, Solute carrier organic anion transporter family member 1B3 (Q9NPD5; experimental; PMID:10779507); SLC22A11, Solute carrier family 22 member 11 (Q9NSA0; curator inference; PMID:18501590); SLCO3A1, Solute carrier organic anion transporter family member 3A1 (Q9UIG8; physiological direction left-to-right; experimental; PMID:36120371); SLCO1B1, Solute carrier organic anion transporter family member 1B1 (Q9Y6L6; experimental; PMID:10358072, PMID:10601278)
- Bos taurus (Bovine): SLC51B, Organic solute transporter subunit beta (A0JNM1; by similarity); SLC51A, Organic solute transporter subunit alpha (Q3T124; by similarity); SLCO3A1, Solute carrier organic anion transporter family member 3A1 (Q8HYW2; physiological direction left-to-right; by similarity)
- Danio rerio (Zebrafish) (Brachydanio rerio): slc51a, Organic solute transporter subunit alpha (Q66I08; by similarity)
- Leucoraja erinaceus (Little skate) (Raja erinacea): slc51b, Organic solute transporter subunit beta (Q90YM4; by similarity); slc51a, Organic solute transporter subunit alpha (Q90YM5; by similarity)
- Mus musculus (Mouse): Slc51b, Organic solute transporter subunit beta (Q80WK2; by similarity); Slco2b1, Solute carrier organic anion transporter family member 2B1 (Q8BXB6; curator inference; PMID:31123035); Slc51a, Organic solute transporter subunit alpha (Q8R000; by similarity); Slco3a1, Solute carrier organic anion transporter family member 3A1 (Q8R3L5; physiological direction left-to-right; by similarity); Slco1a1, Solute carrier organic anion transporter family member 1A1 (Q9QXZ6; curator inference; PMID:11267661)
- Rattus norvegicus (Rat): Slco1a1, Solute carrier organic anion transporter family member 1A1 (P46720; by similarity); Slco3a1, Solute carrier organic anion transporter family member 3A1 (Q99N02; physiological direction left-to-right; by similarity)
- Xenopus tropicalis (Western clawed frog) (Silurana tropicalis): slc51a, Organic solute transporter subunit alpha (A9ULC7; by similarity)

Literature: PMID:11159893, PMID:16317684, PMID:10358072, PMID:31127008, PMID:31509437, PMID:29248594, PMID:16908597, PMID:32818652, PMID:9539145, PMID:10601278
